Equation: a 1-O-alkyl-2-acetyl-sn-glycero-3-phosphocholine + H2O = a 1-O-alkyl-sn-glycero-3-phosphocholine + acetate + H(+)
Left side:
- a 1-O-alkyl-2-acetyl-sn-glycero-3-phosphocholine [2-acetyl-1-alkyl-sn-glycero-3-phosphocholine]: CHEBI:36707; formula C10H21NO7PR, charge 0; SMILES *OC[C@H](COP(=O)([O-])OCC[N+](C)(C)C)OC(C)=O
- H2O [water]: CHEBI:15377; formula H2O, charge 0; SMILES O
Right side:
- a 1-O-alkyl-sn-glycero-3-phosphocholine [1-alkyl-sn-glycero-3-phosphocholine]: CHEBI:30909; formula C8H19NO6PR, charge 0; SMILES *OC[C@@H](O)COP(=O)([O-])OCC[N+](C)(C)C
- acetate: CHEBI:30089; formula C2H3O2, charge -1; SMILES CC(=O)[O-]
- H(+) [hydron]: CHEBI:15378; formula H, charge 1; SMILES [H+]
Reaction SMILES (left to right): *OC[C@H](COP(=O)([O-])OCC[N+](C)(C)C)OC(C)=O.[H]O[H]>>*OC[C@@H](O)COP(=O)([O-])OCC[N+](C)(C)C.CC(=O)[O-].[H+]
Status: approved, chemically balanced.
General form of 5 reaction(s):
- 1-O-hexadecyl-2-acetyl-sn-glycero-3-phosphocholine + H2O = 1-O-hexadecyl-sn-glycero-3-phosphocholine + acetate + H(+) (RHEA:40479)
- 1-O-octadecyl-2-acetyl-sn-glycero-3-phosphocholine + H2O = 1-O-octadecyl-sn-glycero-3-phosphocholine + acetate + H(+) (RHEA:41183)
- 1-O-tetradecyl-2-acetyl-sn-glycero-3-phosphocholine + H2O = 1-O-tetradecyl-sn-glycero-3-phosphocholine + acetate + H(+) (RHEA:41368)
- 1-O-dodecyl-2-acetyl-sn-glycero-3-phosphocholine + H2O = 1-O-dodecyl-sn-glycero-3-phosphocholine + acetate + H(+) (RHEA:41372)
- 1-O-decyl-2-acetyl-sn-glycero-3-phosphocholine + H2O = 1-O-decyl-sn-glycero-3-phosphocholine + acetate + H(+) (RHEA:41376)

Enzymes curated in Swiss-Prot (32 proteins, 13 organisms):
- Bos taurus (Bovine): PAFAH1B2P68402 (P68401; physiological direction left-to-right; experimental; PMID:10542206); PAFAH2 (P79106; physiological direction left-to-right; experimental; PMID:7673213, PMID:8955149, PMID:9405438); PLA2G7 (Q28017; physiological direction left-to-right; by similarity); PAFAH1B3 (Q29460; physiological direction left-to-right; experimental; PMID:10542206)
- Homo sapiens (Human): LCAT (P04180; physiological direction left-to-right; experimental; PMID:8016111); PAFAH1B2 (P68402; physiological direction left-to-right; by similarity); PLA2G7 (Q13093; physiological direction left-to-right; experimental; PMID:10066756, PMID:16371369, PMID:18434304, PMID:7592717, PMID:7700381, PMID:8624782, PMID:8675689); PAFAH1B3 (Q15102; physiological direction left-to-right; by similarity); ASPG (Q86U10; physiological direction left-to-right; by similarity); PAFAH2 (Q99487; physiological direction left-to-right; experimental; PMID:9494101)
- Mus musculus (Mouse): Aspg (A0JNU3; physiological direction left-to-right; by similarity); Lcat (P16301; physiological direction left-to-right; experimental; PMID:10393212); Pla2g7 (Q60963; physiological direction left-to-right; experimental; PMID:10066756, PMID:18434304); Pafah1b3 (Q61205; physiological direction left-to-right; by similarity); Pafah1b2 (Q61206; physiological direction left-to-right; by similarity); Pafah2 (Q8VDG7; physiological direction left-to-right; by similarity)
- Rattus norvegicus (Rat): Pafah1b3 (O35263; physiological direction left-to-right; experimental; PMID:9660828); Pafah1b2 (O35264; physiological direction left-to-right; experimental; PMID:9660828); Aspg (O88202; physiological direction left-to-right; experimental; PMID:9575212); Lcat (P18424; physiological direction left-to-right; by similarity); Pafah2 (P83006; physiological direction left-to-right; experimental; PMID:10085103)
- Caenorhabditis elegans: paf-2 (Q22943)
- Canis lupus familiaris (Dog) (Canis familiaris): PLA2G7 (Q28262; physiological direction left-to-right; by similarity)
- Cavia porcellus (Guinea pig): PLA2G7 (P70683; physiological direction left-to-right; by similarity)
- Gallus gallus (Chicken): PAFAH1B2 (Q5ZMS2; physiological direction left-to-right; by similarity); PLA2G7 (Q90678)
- Oryctolagus cuniculus (Rabbit): LCAT (P53761; physiological direction left-to-right; by similarity)
- Pongo abelii (Sumatran orangutan) (Pongo pygmaeus abelii): PAFAH1B2 (Q5R4G2; physiological direction left-to-right; by similarity); PAFAH1B3 (Q5R6X1; physiological direction left-to-right; by similarity)
- Schizosaccharomyces pombe (strain 972 / ATCC 24843) (Fission yeast): plg7 (Q9URV1; by similarity)
- Sus scrofa (Pig): LCAT (P30930; physiological direction left-to-right; by similarity)
- Trichophyton mentagrophytes (strain ATCC MYA-4681 / CBS 112371) (Arthroderma benhamiae): ARB_01751 (D4AZY1; by similarity)

Literature: PMID:11294621, PMID:7700381, PMID:10393212, PMID:11983068, PMID:12547653, PMID:8016111, PMID:10066756, PMID:9575212

Enzyme classification: EC 3.1.1.47, 1-alkyl-2-acetylglycerophosphocholine esterase
Gene Ontology function: GO:0003847 1-alkyl-2-acetylglycerophosphocholine esterase activity
Cross-references: MetaCyc 3.1.1.47-RXN; KEGG R04452
Rhea entry RHEA:17777.
